16-hydroxypalmitic acid
Homo sapiens, Comparative Toxicogenomics Database, MeSH C063407

Effects on cell and tissue processes:
- [Ribavirin affects fatty acid metabolic process] which results in increased abundance of 16-hydroxypalmitic acid, in Lung, Cell Line, Tumor (PMID 36529159)
